GMP biosynthesis in Oceanobacillus iheyensis (strain DSM 14371 / CIP 107618 / JCM 11309 / KCTC 3954 / HTE831)

Class: Purine metabolism

Sub-pathway: GMP from XMP (L-Gln route)
Step 1 of 1: GMP synthase [glutamine-hydrolyzing], gene guaA (OB0716), UniProt Q8CXK8, EC 6.3.5.2
  XMP + L-glutamine + ATP + H2O = GMP + L-glutamate + AMP + diphosphate + 2 H(+) [RHEA:11680]
  Function: Catalyzes the synthesis of GMP from XMP.
  Evidence for the pathway: by sequence model
